Fenofibrate
organism not stated, Comparative Toxicogenomics Database, MeSH D011345

Fenofibrate results in decreased activity of protein:
- INS (PMID 15843896)

Fenofibrate binds to protein:
- PPARA (PMID 16226225)

Fenofibrate results in increased activity of protein:
- PPARA (PMID 10799317)

Interactions in context:
- INS protein results in decreased susceptibility to Fenofibrate (PMID 15843896)
- Fenofibrate binds to and results in increased activity of PPARA protein (PMID 11341955, 16707586, 17255113)
